MNXR195362: rubredoxin--NAD(+) reductase

Reaction: Reduced rubredoxin + NADP(+) = Oxidized rubredoxin + NADPH
Not balanced or not checked.
Compounds:
- Reduced rubredoxin (MNXM1137146; sabiorkM:2023)
- NADP(+) (MNXM5; chebi:58349), C21H25N7O17P3, charge -3, SMILES NC(=O)C1=CC=C[N+]([C@@H]2O[C@H](COP(=O)([O-])OP(=O)([O-])OC[C@H]3O[C@@H](N4C=NC5=C4N=CN=C5N)[C@H](OP(=O)([O-])[O-])[C@@H]3O)[C@@H](O)[C@H]2O)=C1
- Oxidized rubredoxin (MNXM1137147; sabiorkM:2047)
- NADPH (MNXM738702; chebi:57783), C21H26N7O17P3, charge -4, SMILES NC(=O)C1=CN([C@@H]2O[C@H](COP(=O)([O-])OP(=O)([O-])OC[C@H]3O[C@@H](N4C=NC5=C4N=CN=C5N)[C@H](OP(=O)([O-])[O-])[C@@H]3O)[C@@H](O)[C@H]2O)C=CC1
EC numbers: 1.18.1.1 (rubredoxin--NAD(+) reductase)

The same reaction in each source database:
- SABIO-RK 2040: NADP+ + Reduced rubredoxin = H+ + NADPH + Oxidized rubredoxin
